# uncharacterized protein
KEGG ortholog K09921

## Functional classification
KEGG Orthology (KO) > Not Included in Pathway or Brite > Poorly characterized > Function unknown

## Genes in model organisms
Escherichia coli K-12 MG1655: yigA
Pseudomonas aeruginosa PAO1: PA5279

## Cross-references
COG: COG3159
